Data on one enzyme class from the literature (BRENDA) (part 4 of 4)
Reaction: a primary alcohol + NAD(P)+ = an aldehyde + NAD(P)H + H+

pI:
- 5.5 (calculated from amino acid sequence); Pectobacterium atrosepticum [Elleuche 2014]

pH stability:
- 5.5-8 (the enzyme shows half-lives of 60-70 h between pH 5.5 and 8.0 at room temperature); Ralstonia sp. [Kulig 2013]
- 8 (most stable when stored at pH 8.0 with 2 and 3 M KCl); Haloferax volcanii [Timpson 2012b]
- 8-9.8; Leuconostoc mesenteroides [Hatanaka 1974]

Thermal stability:
- thermal denaturation is fully irreversible and follows first-order kinetics; Thermococcus sibiricus [Stekhanova 2013]
- 100 °C (half-life 1 h); Thermococcus sibiricus [Stekhanova 2010]
- 100 °C (half-life: 1 h); Thermococcus sibiricus [Stekhanova 2010]
- 102 °C (Tm-value in presence of 1 M NaCl); Thermococcus sibiricus [Stekhanova 2013]
- 104 °C (Tm-value in absence of NaCl); Thermococcus sibiricus [Stekhanova 2013]
- 30 °C (no loss of activity after 15 min, complete loss of activity at 60°C); Leuconostoc mesenteroides [Hatanaka 1974]
- 4-60 °C (the enzyme is thermally stable when incubated for 30 min between 4 and 40°C. Incubation for 30 min at temperatures between 10 and 30 °C slightly increases the catalytic activity. Recombinant enzyme is completely inactivated at 50 and 60°C); Pectobacterium atrosepticum [Elleuche 2014]
- 41 °C (melting temperature T1/2 of wild-type enzyme ADHA); Starmerella magnoliae [Bartsch 2020]
- 48 °C (melting temperature T1/2 of mutant ADHA-0278); Starmerella magnoliae [Bartsch 2020]
- 53 °C (melting temperature T1/2 of mutant ADHA-0279); Starmerella magnoliae [Bartsch 2020]
- 65 °C (melting temperature T1/2 of mutant ADHA-0391); Starmerella magnoliae [Bartsch 2020]
- 66 °C (melting temperature T1/2 of mutant ADHA-0384); Starmerella magnoliae [Bartsch 2020]
- 67 °C (melting temperature T1/2 of mutant ADHA-0398 and of mutant ADHA-0381); Starmerella magnoliae [Bartsch 2020]
- 70 °C (1.5 h, no loss of activity); Thermococcus sibiricus [Stekhanova 2010]
- 70 °C (2 h, 10% loss of activity); Thermococcus sibiricus [Stekhanova 2010]
- 70-95 °C (the enzyme activity is slightly decreased by 1 h incubation at 70°C (2.6%), 80°C (4.7%), 90°C (7.9%), and 95°C (18.8%), 50% loss of activity after approximately 6 h at 95°C); Pyrococcus horikoshii [Sugimoto 2017]
- 8-25 °C (the enzyme has a half-life of 80 h at 25°C and stability optimum between 8 and 15°C in the presence of 0.8 mM CaCl2 (half-life of 130 h)); Ralstonia sp. [Kulig 2013]
- 80 °C (1.5 h, no loss of activity); Thermococcus sibiricus [Stekhanova 2010]
- 80 °C (2 h, 15% loss of activity); Thermococcus sibiricus [Stekhanova 2010]
- 80 °C (activity begins to decrease after 2 h preincubation. The rate of 2-propanol oxidation is decreased 34% and 58% over 24 h incubation at 80°C in the presence or absence of 1 M NaCl, respectively. Calculated half-life values of the enzyme in buffer with or without 1 M NaCl are 37 vs. 20 h at 80°C, respectively); Thermococcus sibiricus [Stekhanova 2013]
- 90 °C (activity begins to decrease after 30 min preincubation. The incubation at 90°C provokes 31% and 40% reduction of 2-propanol oxidation rate in the presence or absence of 1 M NaCl, respectively. Calculated half-life values of the enzyme in buffer with or without 1 M NaCl are 8 vs. 6 h at 90 °C, respectively); Thermococcus sibiricus [Stekhanova 2013]
- 90 °C (half-life 2 h); Thermococcus sibiricus [Stekhanova 2010]
- 90 °C (half-life: 2 h); Thermococcus sibiricus [Stekhanova 2010]
- 95 °C (the highly thermostable enzyme has a half-life of 4.5 h at 95°C and 16.2 h at 85°C); Thermococcus kodakarensis [Wu 2013]

Stability:
- most stable when stored at pH 8.0 with 2 M and 3 M KCl; Haloferax volcanii [Timpson 2012b]

Storage:
- -20°C, 10 mM TEA-HCl buffer pH 7.5, at least 80 days, no loss of activity; Ralstonia sp. [Kulig 2013]
- -20°C, 30 days, 80% residual activity; Halobacterium sp. [Liliensiek 2013]
- -20°C, 30 days, enzyme retains 80% of its original activity; Halobacterium salinarum [Liliensiek 2013]
- -20°C, crude enzyme retains half of its original activity following incubation at -20°C for 75 days and almost one third of its original activity following incubation for 42 days; Haloferax volcanii [Timpson 2012b]
- -20°C, retains approximately 80% of its original activity after 10 days; Haloarcula marismortui [Timpson 2012a]
- 4°C, inactive within 10 days; Haloferax volcanii [Timpson 2012b]
- 8°C, 50 mM TEA-HCl buffer pH 7.5, 1 day, 91% loss of activity; Ralstonia sp. [Kulig 2013]

Organic solvents:
- 2-propanol (high activity (90% of the activity without solvents) is observed in the presence of 20% (v/v)); Thermococcus kodakarensis [Wu 2013]
- Acetone (high activity (90% of the activity without solvents) is observed in the presence of 20% (v/v)); Thermococcus kodakarensis [Wu 2013]
- acetonitrile (10%, 90% residual activity); Halobacterium sp. [Liliensiek 2013]
- acetonitrile (10%, enzyme retains 69% of activity following incubation); Haloarcula marismortui [Timpson 2012a]
- acetonitrile (24 h at 4°C, 13% loss of activity at 5% (v/v), 10% loss of activity at 10% (v/v), complete loss of activity at 30% (v/v)); Halobacterium salinarum [Liliensiek 2013]
- acetonitrile (4°C, 72 h, retains 65% of its original activity following incubation with 5% (v/v) acetonitrile, retains 63% of its original activity following incubation with 10 (v/v) acetonitrile, complete inactivation following incubation with 30 (v/v) dimethyl sulfoxide); Haloferax volcanii [Timpson 2012b]
- dimethyl sulfoxide (10%, enzyme retains 78% of activity following incubation); Haloarcula marismortui [Timpson 2012a]
- dimethyl sulfoxide (24 h at 4°C, 11% loss of activity at 5% (v/v), 9% loss of activity at 10% (v/v), 59% loss of activity at 30% (v/v)); Halobacterium salinarum [Liliensiek 2013]
- dimethyl sulfoxide (4°C, 72 h, retains 74% of its original activity following incubation with 5% (v/v) dimethyl sulfoxide, retains 69% of its original activity following incubation with 10 (v/v) dimethyl sulfoxide, retains 47% of its original activity following incubation with 30 (v/v) dimethyl sulfoxide); Haloferax volcanii [Timpson 2012b]
- dimethylfluoride (high activity (90% of the activity without solvents) is observed in the presence of 20% (v/v)); Thermococcus kodakarensis [Wu 2013]
- DMSO (10%, 91% residual activity); Halobacterium sp. [Liliensiek 2013]
- DMSO (high activity (90% of the activity without solvents) is observed in the presence of 20% (v/v)); Thermococcus kodakarensis [Wu 2013]
- Ethanol (high activity (90% of the activity without solvents) is observed in the presence of 20% (v/v)); Thermococcus kodakarensis [Wu 2013]
- ethylacetate (high activity (90% of the activity without solvents) is observed in the presence of 50% (v/v)); Thermococcus kodakarensis [Wu 2013]
- Glycerol (stabilizing and cryoprotecting additive for the preservation of the enzyme over a short-time period, 10 days); Haloferax volcanii [Timpson 2012b]
- hexane (high activity (90% of the activity without solvents) is observed in the presence of 50% (v/v)); Thermococcus kodakarensis [Wu 2013]
- hexane (in asymmetric reduction by TeSADH in pure hexane, the organic solvent makes the process more efficient by allowing high concentrations of substrates to be used); Thermoanaerobacter ethanolicus [An 2019]
- Methanol (10%, 85% residual activity); Halobacterium sp. [Liliensiek 2013]
- Methanol (24 h at 4°C, 8% loss of activity at 5% (v/v), 15% loss of activity at 10% (v/v), 94% loss of activity at 30% (v/v)); Halobacterium salinarum [Liliensiek 2013]
- Methanol (4°C, 72 h, retains 70% of its original activity following incubation with 5% (v/v) acetonitrile, retains 67% of its original activity following incubation with 10 (v/v) acetonitrile, retains 39% of its original activity following incubation with 30 (v/v) dimethyl sulfoxide); Haloferax volcanii [Timpson 2012b]
- Methanol (high activity (90% of the activity without solvents) is observed in the presence of 20% (v/v)); Thermococcus kodakarensis [Wu 2013]
- octane (high activity (90% of the activity without solvents) is observed in the presence of 50% (v/v)); Thermococcus kodakarensis [Wu 2013]
- octanol (high activity (90% of the activity without solvents) is observed in the presence of 50% (v/v)); Thermococcus kodakarensis [Wu 2013]
- tetrahydrofuran (10%, 43% residual activity); Halobacterium sp. [Liliensiek 2013]
- tetrahydrofuran (10%, decativates); Haloarcula marismortui [Timpson 2012a]
- tetrahydrofuran (24 h at 4°C, 37% loss of activity at 5% (v/v), 57% loss of activity at 10% (v/v), complete loss of activity at 30% (v/v)); Halobacterium salinarum [Liliensiek 2013]

Crystal structure:
- 2.05 A resolution, tetramer of 222 symmetry, the monomer is composed of a cofactor-binding domain and a catalytic domain, it contains a single zinc atom in the putative active side, the tetramer is composed of two dimers; Thermoanaerobacter brockii [Korkhin 1998]
- 2.15 A resolution, tetramer of 222 symmetry, the monomer is composed of a cofactor-binding domain and a catalytic domain, it contains a single zinc atom in the putative active side, the tetramer is composed of two dimers; Clostridium beijerinckii [Korkhin 1998]
- hanging-drop vapour-diffusion method using 25% (w/v) polyethylene glycol 3350 pH 7.5 as precipitant; Thermococcus sibiricus [Lyashenko 2010]
- to 1.68 A resolution, crystals belong to space group I222, with unit-cell parameters a = 55.63, b = 83.25, c = 120.75 A; Thermococcus sibiricus [Lyashenko 2010]

Cloning:
- a hexahistidine-tagged recombinant version of the enzyme is heterologously overexpressed in Haloferax volcanii; Halobacterium salinarum [Liliensiek 2013]
- expressed in Escherichia coli; Thermococcus sibiricus [Stekhanova 2010]
- expressed in Escherichia coli as a fusion protein with (His)6-tag and 13 amino acid linker at the N-terminal; Thermococcus sibiricus [Stekhanova 2013]
- expressed in Escherichia coli BL21(DE3) cells; Ralstonia sp., Klebsiella pneumoniae [Kulig 2013, Ma 2013]
- expressed in Escherichia coli M15[pREP4] cells; Pectobacterium atrosepticum [Elleuche 2014]
- expressed in Escherichia coli Rosetta(DE3) cells; Thermococcus kodakarensis [Wu 2013]
- expressed in Sf9 insect cells; Homo sapiens [Lundova 2015]
- expression in Escherichia coli; Solanum tuberosum, Thermococcus sibiricus [Montesano 2003, Lyashenko 2010, Stekhanova 2010]
- expression in insect SF9 cells; Homo sapiens [Belyaeva 2002]
- expresssion in Haloferax volcanii; Halobacterium sp. [Liliensiek 2013]
- gene PH0743, recombinant expression of StrepII-tagged enzyme in Escherichia coli strain BL21(DE3); Pyrococcus horikoshii [Sugimoto 2017]
- homologously expressed; Haloferax volcanii [Timpson 2012b]
- overexpression in Escherichia coli as a His-tagged protein; Haloarcula marismortui [Timpson 2012a]

Purification:
- ammonium sulfate, DEAE-cellulose, Sephadex G-100; Cucumis melo [Rhodes 1973]
- ammonium sulfate, DEAE-Sephadex A-50, hydroxyapatite, Sephadex G-200; Leuconostoc mesenteroides [Hatanaka 1974]
- ammonium sulfate, DEAE-Sephadex, Sephadex G-200, 55°C for 6 min; Rattus norvegicus [Fidge 1968]
- chromatofocusing, reactive red; Moniezia expansa [Brophy 1990]
- DEAE-Sephacel, ammonium sulfate, Sephacryl S300HR, Phenyl-Sepharose, Red A; Saccharomyces cerevisiae [Wales 1994]
- DEAE-Sephacel, CM-cellulose, Sephacryl S300HR, Phenyl-Sepharose, Blue A/DEAE-Sephacel; Acinetobacter calcoaceticus [Wales 1994]
- HisTrap column chromatography, and Superdex 200 gel filtration; Homo sapiens [Lundova 2015]
- isolation of a gene, that is induced after culture filtrate treatment from Erwinia carotovora; Solanum tuberosum [Montesano 2003]
- Ni-NTA column chromatography and Superdex 200 pg gel filtration; Pectobacterium atrosepticum [Elleuche 2014]
- purified in one step by immobilised Ni-affinity chromatography; Halobacterium salinarum [Liliensiek 2013]
- purified in one step by immobilized metal-affinity chromatography; Haloferax volcanii [Timpson 2012b]
- Q sepharose column chromatography; Thermococcus kodakarensis [Wu 2013]
- Q Sepharose column chromatography, and Superdex 200 gel filtration; Klebsiella pneumoniae [Ma 2013]
- recombinant StrepII-tagged enzyme from Escherichia coli strain BL21(DE3) by affinity chromatography, ultrafiltration, and gel filtration; Pyrococcus horikoshii [Sugimoto 2017]
- strain B592, DEAE-cellulose, hydroxyapatite, Sephacryl S-300, Matrex Gel Red A; Clostridium beijerinckii [Hiu 1987]

Enzyme: EC 1.1.1.71: alcohol dehydrogenase [NAD(P)+].
Names used:
- ADH; Gallus gallus, Thermococcus kodakarensis, Pectobacterium atrosepticum, Equus caballus, Thermoanaerobacter brockii, Ralstonia sp., Homo sapiens, Rhodococcus ruber, Starmerella magnoliae [Hirschberg 2001, Wu 2013, Elleuche 2014, Holec 2016, Lundova 2015, Brummund 2015, Bartsch 2020]
- ADH12; Haloarcula marismortui [Timpson 2012a]
- ADH2; Halobacterium salinarum, Halobacterium sp. [Liliensiek 2013]
- Adh319; Thermococcus sibiricus [Lyashenko 2010]
- AdhA; Starmerella magnoliae [Bartsch 2020]
- AdhE; Acetivibrio thermocellus [Brown 2011]
- alcohol dehydrogenase; Starmerella magnoliae [Bartsch 2020]
- DHRS3; Homo sapiens [Lundova 2015]
- HvADH2; Haloferax volcanii [Timpson 2012b]
- HVO_B0071 (locus name); Haloferax volcanii [Timpson 2012b]
- NAD(P)+-dependent alcohol dehydrogenase; Pectobacterium atrosepticum [Elleuche 2014]
- NAD(P)H-dependent ADH; Thermoanaerobacter ethanolicus [An 2019]
- NAD(P)H-dependent aldehyde reductase; Klebsiella pneumoniae [Ma 2013]
- NADPH-dependent ADHA; Starmerella magnoliae [Bartsch 2020]
- NADPH-dependent alcohol dehydrogenase; Ralstonia sp. [Kulig 2013]
- PH0743; Pyrococcus horikoshii [Sugimoto 2017]
- PhADH; Pyrococcus horikoshii [Sugimoto 2017]
- RADH; Ralstonia sp. [Kulig 2013]
- retinal short-chain dehydrogenase/reductase member 3; Homo sapiens [Lundova 2015]
- retinaldehyde reductase; Rattus norvegicus [Thomas 2005]
- Retinol dehydrogenase; Rattus norvegicus [Thomas 2005]
- retinol-active alcohol dehydrogenase; Gallus gallus [Hirschberg 2001]
- retSDR1; Homo sapiens [Lundova 2015]
- TeSADH; Thermoanaerobacter ethanolicus [An 2019]
- TsAdh319; Thermococcus sibiricus [Stekhanova 2013]
- Tsib_0319 (locus name); Thermococcus sibiricus [Lyashenko 2010, Stekhanova 2010]
- VNG_2617G (locus name); Halobacterium salinarum [Liliensiek 2013]
- YqhD; Pectobacterium atrosepticum, Klebsiella pneumoniae [Elleuche 2014, Ma 2013]

References:
[Hirschberg 2001] Hirschberg, D.; Cederlund, E.; Crosas, B.; Jonsson, A.; Tryggvason, S.; Farres, J.; Pares, X.; Bergmann, T.; Jörnvall, H. N-terminal acetylation in a third protein family of vertebrate alcohol dehydrogenase/retinal reductase found through a proteomics approach in enzyme characterization (2001), Cell. Mol. Life Sci., 58, 1323-1326.
[Korkhin 1998] Korkhin, Y.; Kalb(Giloa), A.J.; Peretz, M.; Bogin, O.; Burstein, Y.; Frolow, F. NADP-dependent bacterial alcohol dehydrogenases: crystal structure, cofactor-binding and cofactor specificity of the ADHs of Clostridium beijerinckii and Thermoanaerobacter brockii (1998), J. Mol. Biol., 278, 967-981.
[Wales 1994] Wales, M.R.; Fewson, C.A. NADP-dependent alcohol dehydrogenases in bacteria and yeast: purification and partial characterization of the enzymes from Acinetobacter calcoaceticus and Saccharomyces cerevisiae (1994), Microbiology, 140, 173-183.
[Brophy 1990] Brophy, P.M.; Crowley, P.; Barrett, J. A novel NADPH/NADH-dependent aldehyde reduction enzyme isolated from the tapeworm Moniezia expansa (1990), FEBS Lett., 263, 305-307.
[Hiu 1987] Hiu, S.F.; Zhu, C.X.; Yan R.T.; Chen, J.S. Butanol-ethanol dehydrogenase and butanol-ethanol-isopropanol dehydrogenase: different alcohol dehydrogenases in two strains of Clostridium beijerinckii (Clostridium butylicium) (1987), Appl. Environ. Microbiol., 53, 697-703.
[Hatanaka 1974] Hatanaka, A.; Kajiwara, T.; Tomohiro, S. Purification and properties of alcohol dehydrogenase from Leuconostoc mesenteroides (1974), Agric. Biol. Chem., 38, 1819-1833.
[Rhodes 1973] Rhodes, M.J.C. Co-factor specificity of plant alcohol dehydrogenase (1973), Phytochemistry, 12, 307-314.
[Fidge 1968] Fidge, N.H.; Goodman, D.S. The enzymatic reduction of retinal to retinol in rat intestine (1968), J. Biol. Chem., 243, 4372-4379.
[Belyaeva 2002] Belyaeva, O.V.; Kedishvili, N.Y. Human pancreas protein 2 (PAN2) has a retinal reductase activity and is ubiquitously expressed in human tissues (2002), FEBS Lett., 531, 489-493.
[Montesano 2003] Montesano, M.; Hyytiainen, H.; Wettstein, R.; Palva, E.T. A novel potato defence-related alcohol:NADP+ oxidoreductase induced in response to Erwinia carotovora (2003), Plant Mol. Biol., 52, 177-189.
[Thomas 2005] Thomas, S.; Prabhu, R.; Balasubramanian, K.A. Retinoid metabolism in the rat small intestine (2005), Br. J. Nutr., 93, 59-63.
[Timpson 2012a] Timpson, L.M.; Alsafadi, D.; Mac Donnchadha, C.; Liddell, S.; Sharkey, M.A.; Paradisi, F. Characterization of alcohol dehydrogenase (ADH12) from Haloarcula marismortui, an extreme halophile from the Dead Sea (2012), Extremophiles, 16, 57-66.
[Lyashenko 2010] Lyashenko, A.V.; Bezsudnova, E.Y.; Gumerov, V.M.; Lashkov, A.A.; Mardanov, A.V.; Mikhailov, A.M.; Polyakov, K.M.; Popov, V.O.; Ravin, N.V.; Skryabin, K.G.; Zabolotniy, V.K.; Stekhanova, T.N.; Kovalchuk, M.V. Expression, purification and crystallization of a thermostable short-chain alcohol dehydrogenase from the archaeon Thermococcus sibiricus (2010), Acta Crystallogr. Sect. F, 66, 655-657.
[Stekhanova 2013] Stekhanova, T.N.; Bezsudnova, E.Y.; Mardanov, A.V.; Gumerov, V.M.; Artemova, N.; Kleymenov, S.Y.; Popov, V.O. Sodium chloride-induced modulation of the activity and thermal stability of short-chain oxidoreductase from the archaeon Thermococcus sibiricus (2013), Appl. Biochem. Biotechnol., 171, 1877-1889.
[Stekhanova 2010] Stekhanova, T.N.; Mardanov, A.V.; Bezsudnova, E.Y.; Gumerov, V.M.; Ravin, N.V.; Skryabin, K.G.; Popov, V.O. Characterization of a thermostable short-chain alcohol dehydrogenase from the hyperthermophilic archaeon Thermococcus sibiricus (2010), Appl. Environ. Microbiol., 76, 4096-4098.
[Timpson 2012b] Timpson, L.M.; Liliensiek, A.K.; Alsafadi, D.; Cassidy, J.; Sharkeym M.A.; Liddell, S.; Allers, T.; Paradisi, F. A comparison of two novel alcohol dehydrogenase enzymes (ADH1 and ADH2) from the extreme halophile Haloferax volcanii (2012), Appl. Microbiol. Biotechnol., 97, 195-203.
[Liliensiek 2013] Liliensiek, A.K.; Cassidy, J.; Gucciardo, G.; Whitely, C.; Paradisi, F. Heterologous overexpression, purification and characterisation of an alcohol dehydrogenase (ADH2) from Halobacterium sp. NRC-1 (2013), Mol. Biotechnol., 55, 143-149.
[Wu 2013] Wu, X.; Zhang, C.; Orita, I.; Imanaka, T.; Fukui, T.; Xing, X.H. Thermostable alcohol dehydrogenase from Thermococcus kodakarensis KOD1 for enantioselective bioconversion of aromatic secondary alcohols (2013), Appl. Environ. Microbiol., 79, 2209-2217.
[Elleuche 2014] Elleuche, S.; Fodor, K.; von der Heyde, A.; Klippel, B.; Wilmanns, M.; Antranikian, G. Group III alcohol dehydrogenase from Pectobacterium atrosepticum: insights into enzymatic activity and organization of the metal ion-containing region (2014), Appl. Microbiol. Biotechnol., 98, 4041-4051.
[Brown 2011] Brown, S.D.; Guss, A.M.; Karpinets, T.V.; Parks, J.M.; Smolin, N.; Yang, S.; Land, M.L.; Klingeman, D.M.; Bhandiwad, A.; Rodriguez, M. Jr.; Raman, B.; Shao, X.; Mielenz, J.R.; Smith, J.C.; Keller, M.; Lynd, L.R. Mutant alcohol dehydrogenase leads to improved ethanol tolerance in Clostridium thermocellum (2011), Proc. Natl. Acad. Sci. USA, 108, 13752-71375.
[Holec 2016] Holec, C.; Neufeld, K.; Pietruszka, J. P450 BM3 monooxygenase as an efficient NAD(P)H-oxidase for regeneration of nicotinamide cofactors in ADH-catalysed preparative scale biotransformations (2016), Adv. Synth. Catal., 358, 1810-1819.
[Kulig 2013] Kulig, J.; Frese, A.; Kroutil, W.; Pohl, M.; Rother, D. Biochemical characterization of an alcohol dehydrogenase from Ralstonia sp. (2013), Biotechnol. Bioeng., 110, 1838-1848.
[Lundova 2015] Lundova, T.; Zemanova, L.; Malcekova, B.; Skarka, A.; Stambergova, H.; Havrankova, J.; Safr, M.; Wsol, V. Molecular and biochemical characterisation of human short-chain dehydrogenase/reductase member 3 (DHRS3) (2015), Chem. Biol. Interact., 234, 178-187.
[Ma 2013] Ma, C.W.; Zhang, L.; Dai, J.Y;, Xiu, Z.L. Characterization and cofactor binding mechanism of a novel NAD(P)H-dependent aldehyde reductase from Klebsiella pneumoniae DSM2026 (2013), J. Microbiol. Biotechnol., 23, 1699-1707.
[Brummund 2015] Brummund, J.; Sonke, T.; Mueller, M. Process Development for biocatalytic oxidations applying alcohol dehydrogenases (2015), Org. Process Res. Dev., 19, 1590-1595.
[Bartsch 2020] Bartsch, S.; Brummund, J.; Koepke, S.; Straatman, H.; Vogel, A.; Schuermann, M. Optimization of alcohol dehydrogenase for industrial scale oxidation of lactols (2020), Biotechnol. J., 15, e2000171 .
[An 2019] An, J.; Nie, Y.; Xu, Y. Structural insights into alcohol dehydrogenases catalyzing asymmetric reductions (2019), Crit. Rev. Biotechnol., 39, 366-379 .
[Sugimoto 2017] Sugimoto, C.; Takeda, K.; Kariya, Y.; Matsumura, H.; Yohda, M.; Ohno, H.; Nakamura, N. A method of expression for an oxygen-tolerant group III alcohol dehydrogenase from Pyrococcus horikoshii OT3 (2017), J. Biol. Inorg. Chem., 22, 527-534 .